Organism: Streptomyces hygroscopicus

Member: Phenylpyruvate C(3)-methyltransferase, gene mppJ, UniProt Q643C8, EC 2.1.1.281
  3-phenylpyruvate + S-adenosyl-L-methionine = (3S)-2-oxo-3-phenylbutanoate + S-adenosyl-L-homocysteine + H(+) [RHEA:36623] PMID:19731276
  Function: S-adenosyl-L-methionine-dependent methyltransferase involved in synthesis of the nonproteinogenic amino acid (2S,3S)-beta-methyl-phenylalanine, a building block of the antibiotic mannopeptimycin.
  Evidence for the pathway: experimental (PMID:19731276)
Member: Enduracididine beta-hydroxylase, gene mppO, UniProt Q643C1, EC 1.14.11.40
  L-enduracididine + 2-oxoglutarate + O2 = (3S)-3-hydroxy-L-enduracididine + succinate + CO2 [RHEA:36603] PMID:16298295
  Cofactors: Fe(2+)
  Evidence for the pathway: experimental (PMID:16298295)

Pathway: Antibiotic biosynthesis in Streptomyces hygroscopicus.
